Amino acid (cpd11612) in ModelSEED biochemistry

formula C2H4NO2R, charge 0, mass 74.0; SMILES *C([NH3+])C(=O)[O-]

Synonyms: Amino acids

KEGG C00045

Formed in:
- L-Asparagine + 2-Oxo acid <=> 2-Oxosuccinamate + Amino acid (rxn05983, EC 2.6.1.14)
- 2-Oxoglutarate + 5-Hydroxykynurenine <=> 4-(2-Amino-5-hydroxyphenyl)-2,4-dioxobutanoate + Amino acid (rxn06810, EC 2.6.1.27)
- 5-Hydroxykynurenine + 2-Oxo acid <=> 4-(2-Amino-5-hydroxyphenyl)-2,4-dioxobutanoate + Amino acid (rxn11632, EC 2.6.1.-)
- 0.378 L-Glutamate + 0.74 Glycine + 0.624 L-Alanine + 0.38 L-Lysine + 0.417 L-Aspartate + 0.319 L-Arginine + 0.529 L-Serine + 0.372 L-Methionine + 0.272 L-Tryptophan + 0.336 L-Phenylalanine + 0.307 L-Tyrosine + 0.423 L-Leucine + 0.358 L-Histidine + 0.483 L-Proline + 0.474 L-Valine + 0.467 L-Threonine + 0.423 L-Isoleucine + 0.231 L-Cystine <=> Amino acid (rxn31586)
- Amino acid + 2-Oxo acid <=> Amino acid + 2-Oxo acid (rxn60734)
Consumed in:
- Amino acid + (5-L-Glutamyl)-peptide <=> Peptide + 5-L-Glutamyl amino acid (rxn06608, EC 2.3.2.2)
- Leukotriene C4 + Amino acid <=> LTD4 + 5-L-Glutamyl amino acid (rxn11577, EC 2.3.2.2)
- Amino acid + Aliphatic oxo acid <=> 2-Oxo acid + Homoamino acid (rxn14037, EC 2.6.1.-)
- Amino acid <=> Homoamino acid (rxn14113)
- 2 NADPH + 2 O2 + 3 H+ + Amino acid <=> 3 H2O + 2 NADP + CO2 + Aldoxime (rxn14155, EC 1.14.13.-)
- 6.799 Protein + 0.781 Amino acid + 0.061 Nucleic_acids <=> Nitrogenous compounds (rxn31598)